Pld2 (MGI:MGI:892877)
Organism: Mus musculus
Type: Gene Ontology causal activity model

Annotated activities:
- Pld2 has D-type glycerophospholipase activity [direct assay: PMID 21085684]
- Pld2 acts causally upstream of or within G protein-coupled receptor internalization [direct assay: PMID 14718562]
- Pld2 acts causally upstream of or within receptor-mediated endocytosis [direct assay: PMID 14718562]
Other statements:
- Pld2 (located in brush border membrane (part of renal proximal tubule)) [direct assay: PMID 15598876]
- Pld2 (located in plasma membrane) [direct assay: PMID 14718562]